A drug

[Properties]
* Formula: C6396H9874N1702O2010S42
* Exact mass: 144029.1017
* Mol weight: 144117.84
* Type: Peptide Monoclonal antibody
* Sequence: (Heavy chain) EVQLVESGGG LVQPGGSLRL SCAASGFFIT NNYWGWVRQA PGKGLEWVGY ISYSGSTSYN PSLKSRFTIS RDTSKNTFYL QMNSLRAEDT AVYYCARTGS SGYFDFWGQG TLVTVSSAST KGPSVFPLAP SSKSTSGGTA ALGCLVKDYF PEPVTVSWNS GALTSGVHTF PAVLQSSGLY SLSSVVTVPS SSLGTQTYIC NVNHKPSNTK VDKKVEPKSC DKTHTCPPCP APELLGGPSV FLFPPKPKDT LMISRTPEVT CVVVDVSHED PEVKFNWYVD GVEVHNAKTK PREEQYNSTY RVVSVLTVLH QDWLNGKEYK CKVSNKALPA PIEKTISKAK GQPREPQVYT LPPSREEMTK NQVSLTCLVK GFYPSDIAVE WESNGQPENN YKTTPPVLDS DGSFFLYSKL TVDKSRWQQG NVFSCSVMHE ALHNHYTQKS LSLSPG (Light chain) DIQMTQSPSS LSASVGDRVT ITCRASESVD DLLHWYQQKP GKAPKLLIKY ASQSISGVPS RFSGSGSGTD FTLTISSLQP EDFATYYCQQ GNSLPNTFGQ GTKVEIKRTV AAPSVFIFPP SDEQLKSGTA SVVCLLNNFY PREAKVQWKV DNALQSGNSQ ESVTEQDSKD STYSLSSTLT LSKADYEKHK VYACEVTHQG LSSPVTKSFN RGEC (Disulfide bridge: H22-H95, H144-H200, H261-H321, H367-H425, H226-H'226, H229-H'229, L23-L88, L134-L194, H220-L214)

[Efficacy]
* Anti-inflammatory

[Targets]
* ITGB7

[Pathways of the targets]
* Intestinal immune network for IgA production (hsa04672)

This drug is Etrolizumab (USAN/INN).
KEGG drug D09901

[Classification]
* Target-based classification of drugs > Cell surface molecules and ligands > Cell adhesion molecules: other families > Integrins > ITGB7

[Comment]
* Treatment of inflammatory bowel disease

[Cross-references]
* CAS: 1044758-60-2
* PubChem: 124490613
